SPTB (spectrin, beta, erythrocytic)
Signalling relations curated in SPIKE. Organism: Homo sapiens.

- Interacts with: SPTA1 (Y2H) [PMID 17145710]; SPTAN1 (Y2H) [PMID 17145710]